MNXR144604: R07660

Reaction: (6R)-10-formyltetrahydrofolate + UDP-4-amino-4-deoxy-beta-L-arabinose = (6S)-5,6,7,8-tetrahydrofolate + H(+) + UDP-4-deoxy-4-formamido-beta-L-arabinose
Mass and charge balanced.
Compounds:
- (6R)-10-formyltetrahydrofolate (MNXM1102376; chebi:195366), C20H21N7O7, charge -2, SMILES NC1=NC2=C(N[C@@H](CN(C=O)C3=CC=C(C(=O)N[C@@H](CCC(=O)[O-])C(=O)[O-])C=C3)CN2)C(=O)N1
- UDP-4-amino-4-deoxy-beta-L-arabinose (MNXM1786; chebi:58708), C14H22N3O15P2, charge -1, SMILES [NH3+][C@H]1CO[C@H](OP(=O)([O-])OP(=O)([O-])OC[C@H]2O[C@@H](N3C=CC(=O)NC3=O)[C@H](O)[C@@H]2O)[C@H](O)[C@H]1O
- (6S)-5,6,7,8-tetrahydrofolate (MNXM1103936; chebi:57453), C19H21N7O6, charge -2, SMILES NC1=NC2=C(N[C@@H](CNC3=CC=C(C(=O)N[C@@H](CCC(=O)[O-])C(=O)[O-])C=C3)CN2)C(=O)N1
- H(+) (MNXM1; mnx:PROTON), H, charge 1, SMILES [H+]
- UDP-4-deoxy-4-formamido-beta-L-arabinose (MNXM728269; chebi:58709), C15H21N3O16P2, charge -2, SMILES O=CN[C@H]1CO[C@H](OP(=O)([O-])OP(=O)([O-])OC[C@H]2O[C@@H](N3C=CC(=O)NC3=O)[C@H](O)[C@@H]2O)[C@H](O)[C@H]1O
EC numbers: 2.1.2.13 (UDP-4-amino-4-deoxy-L-arabinose formyltransferase)

The same reaction in each source database:
- KEGG R07660: 10-Formyltetrahydrofolate + UDP-L-Ara4N <=> Tetrahydrofolate + UDP-L-Ara4FN
- Rhea 24706: UDP-4-amino-4-deoxy-beta-L-arabinose + (6R)-10-formyltetrahydrofolate = UDP-4-deoxy-4-formamido-beta-L-arabinose + (6S)-5,6,7,8-tetrahydrofolate + H(+)
- ModelSEED rxn07475 (R07660; 10-formyltetrahydrofolate:UDP-4-amino-4-deoxy-beta-L-arabinose N-formyltransferase; ArnAFT; UDP-4-amino-4-deoxy-L-arabinose formyltransferase; UDP-L-Ara4N formyltransferase): 10-Formyltetrahydrofolate + UDP-L-Ara4N = H+ + Tetrahydrofolate + UDP-L-Ara4FN
